HNRNPLL (heterogeneous nuclear ribonucleoprotein L-like)
Signalling relations curated in SPIKE. Organism: Homo sapiens.

- Interacts with: PCBP1 (IP) [PMID 16713569]; DDX39B (IP) [PMID 14667819, 16713569]